C1b-C2b:*-*:C1y+C2y-C2y+C2y; C1y-C2y:*-*:C1b+C2y+N1x-C2b+C2y+N1x
KEGG reaction class RC01474 (atom-type changes at the reaction centre, the different atoms and the matched atoms)

[Substrate-product pairs]
Red chlorophyll catabolite / Primary fluorescent chlorophyll catabolite
Biliverdin / 15,16-Dihydrobiliverdin

[Reactions]
Primary fluorescent chlorophyll catabolite + 2 Oxidized ferredoxin <=> Red chlorophyll catabolite + 2 Reduced ferredoxin + 2 H+ (R09032)
Biliverdin + Reduced ferredoxin <=> 15,16-Dihydrobiliverdin + Oxidized ferredoxin (R05818)
